Category: Skeletal tissue
Organism: Homo sapiens
Source: Vesiclepedia, tissue

Members (27):
- ACTB, AKR1A1, ANXA1, ANXA3, ANXA5, CKB, DBI, DDAH1, ENO1, GSS, HINT1, HSPB1, KRT10, LAP3, LRR1, PEBP1, PHGDH, PIP, PRDX6, S100A11, S100A9, SDCBP, SFN, SOD1, SORD, TPI1, UBE2N